sapienate biosynthesis

Organisms with evidence: Thunbergia alata
Source: MetaCyc

Steps:
1. a palmitoyl-[acp] + oxygen + 2 reduced ferredoxin [iron-sulfur] cluster + 2 H+ => a sapienoyl-[acp] + 2 H2O + 2 oxidized ferredoxin [iron-sulfur] cluster (EC 1.14.19.26; RXN-8388)
   enzyme: palmitoyl-ACP delta6 desaturase [Thunbergia alata], encoded by pTAD4 (Q41510); inhibited by hydrogen peroxide, potassium cyanide

Genes (1): pTAD4

Identifier: PWY-5362
Synonyms: Δ6-hexadecenoic acid biosynthesis; Δ6-hexadecenoate biosynthesis
Pathway class: Unsaturated Fatty Acid Biosynthesis
Linked pathways: CPD-8176 -> acyl-[acyl-carrier protein] thioesterase pathway
Expected taxonomic range: Magnoliopsida
Expected taxonomic range: Magnoliopsida
